Relations of Homo sapiens NABP2 in PhosphoSitePlus, through Pathway Commons

NABP2 has its phosphorylation controlled by ATM [PMID 18449195, 23178594, 25249620, 28448822]; PRKDC [PMID 28448822].